Reaction: 4-chlorocatechol + H2O = 4-chlorophenol + H2O2
Mass and charge balanced.
Compounds:
- 4-chlorocatechol (MNXM2332; chebi:27772), C6H5ClO2, charge 0, SMILES OC1=C(O)C=C(Cl)C=C1
- H2O (WATER; mnx:WATER), H2O, charge 0, SMILES [H]O[H]
- 4-chlorophenol (MNXM4999; chebi:28078), C6H5ClO, charge 0, SMILES OC1=CC=C(Cl)C=C1
- H2O2 (MNXM732620; chebi:16240), H2O2, charge 0, SMILES [H]OO[H]

The same reaction in each source database:
- SABIO-RK: H2O2 + 4-Chlorophenol = H2O + 4-Chlorocatechol

Names: tyrosinase
EC numbers: 1.14.18.1 (tyrosinase)
Source identifiers: SABIO-RK 6631
MetaNetX MNXR132833
